14alpha-Hydroxy-5beta-cholest-7-ene-3,6-dione <=> 2,22,25-Trideoxyecdysone
KEGG reaction R08137

Equation
14alpha-Hydroxy-5beta-cholest-7-ene-3,6-dione <=> 2,22,25-Trideoxyecdysone

Compounds
  2,22,25-Trideoxyecdysone (C16493, C27H44O3)
  14alpha-Hydroxy-5beta-cholest-7-ene-3,6-dione (C16509, C27H42O3)

Substrate-product pairs
  2,22,25-Trideoxyecdysone / 14alpha-Hydroxy-5beta-cholest-7-ene-3,6-dione (RC00144)

Pathways
  Insect hormone biosynthesis (map00981)

Comment
  3beta-hydroxysterol dehydrogenase
